EC 1.7.1.B2: aromatic nitroreductase [NAD(P)H] (BRENDA)
Synonyms: NfsB, NprA, oxygen-insensitive nitroreductase (NAD(P)H)
KEGG pathways: Microbial metabolism in diverse environments; Nitrotoluene degradation

Green, L.K.; Syddall, S.P.; Carlin, K.M.; Bell, G.D.; Guise, C.P.; Mowday, A.M.; Hay, M.P.; Smaill, J.B.; Patterson, A.V.; Ackerley, D.F. Pseudomonas aeruginosa NfsB and nitro-CBI-DEI - a promising enzyme/prodrug combination for gene directed enzyme prodrug therapy (2013), Mol. Cancer, 12, 58 .
Organisms: Escherichia coli, Pseudomonas aeruginosa
Protein: nfsB (P38489) [Escherichia coli]; PA5190 (Q9HTZ9) [Pseudomonas aeruginosa]
Natural substrates and products: Escherichia coli nitroreductase NfsB can reduce nitrochloromethylbenzindolines, i.e. nitro-CBIs, in an oxygen-independent fashion, generating highly cytotoxic metabolites that alkylate the N3 of adenine in the minor groove of DNA [Escherichia coli]; Pseudomonas aeruginosa nitroreductase NfsB can reduce nitrochloromethylbenzindolines, i.e. nitro-CBIs, in an oxygen-independent fashion, generating highly cytotoxic metabolites that alkylate the N3 of adenine in the minor groove of DNA [Pseudomonas aeruginosa]
Substrates and products: 5-(aziridin-1-yl)-2,4-dinitrobenzamide + NAD(P)H + H+ -> ? + NAD(P)+ (i.e. CB1954, an aziridinyl dinitrobenzamide prodrug) [Escherichia coli]; 5-(aziridin-1-yl)-2,4-dinitrobenzamide + NAD(P)H + H+ -> ? + NAD(P)+ (i.e. CB1954, an aziridinyl dinitrobenzamide prodrug, low activity) [Pseudomonas aeruginosa]; an intrinsically oxygen-insensitive nature of the two-electron reduction mechanism [Pseudomonas aeruginosa, Escherichia coli]; nitro-CBI-5-[(dimethylamino)ethoxy]indole + NAD(P)H + H+ -> ? + NAD(P)+ (a nitro-CBI prodrug, high activity) [Pseudomonas aeruginosa]; nitro-CBI-5-[(dimethylamino)ethoxy]indole + NAD(P)H + H+ -> ? + NAD(P)+ (a nitro-CBI prodrug, low activity) [Escherichia coli]
Function: physiological function (Escherichia coli NfsB expressing HCT-116 cells are 23.5fold more sensitive to prodrug nitro-CBI-DEI than pure cultures of untransfected cells, monolayer cytotoxicity assays using human colon carcinoma HCT-116 cells. The discrepancy in the fold-sensitivity to nitro-CBI-DEI between the two and three dimensional cytotoxicity assays stems from loss of activated drug into the media in the monolayer cultures) [Escherichia coli]; physiological function (Pseudomonas aeruginosa NfsB expressing HCT-116 cells are 540fold more sensitive to prodrug nitro-CBI-DEI than pure cultures of untransfected cells, the activated drug that they generate also displays an unprecedented local bystander effect, monolayer cytotoxicity assays using human colon carcinoma HCT-116 cells. The discrepancy in the fold-sensitivity to nitro-CBI-DEI between the two and three dimensional cytotoxicity assays stems from loss of activated drug into the media in the monolayer cultures) [Pseudomonas aeruginosa]
Cloning: gene nfsB, recombinant overexpression in Escherichia coli reporter strain SOS-R2, which contains a lacZ reporter gene under control of the SOS responsive promoter sfiA, functional nitroreductase NfsB expression in human HCT-116 cells [Pseudomonas aeruginosa, Escherichia coli]
Application: pharmacology (Pseudomonas aeruginosa NfsB and nitro-CBI-DEI is a promising enzyme/prodrug combination for gene directed enzyme prodrug therapy) [Pseudomonas aeruginosa]
Names used: NfsB [Pseudomonas aeruginosa, Escherichia coli]; NfsB_Ec [Escherichia coli]; NfsB_Pa [Pseudomonas aeruginosa]

Bai, J.; Yang, J.; Liu, P.; Yang, Q. Transformation pathway of 2,4,6-trinitrotoluene by Escherichia coli nitroreductases and improvement of activity using structure-based mutagenesis (2015), Process Biochem., 50, 705-711 .
Organisms: Escherichia coli
Protein: nfsB (P38489)
Natural substrates and products: 2,4,6-trinitrotoluene + NADH + H+ -> 4-hydroxyamino-2,6-dinitrotoluene + NAD+ + H2O; 2,4,6-trinitrotoluene + NADPH + H+ -> 4-hydroxyamino-2,6-dinitrotoluene + NADP+ + H2O
Substrates and products: 2,4,6-trinitrotoluene + NADPH + H+ -> 4-hydroxyamino-2,6-dinitrotoluene + NADP+ + H2O (i.e. TNT, NfsB reduces TNT to the para isomer 4-hydroxyamino-2,6-dinitrotoluene more easily than the ortho isomer 2-hydroxyamino-4,6-dinitrotoluene); 2-amino-4,6-dinitrotoluene + NADH + H+ -> 4-hydroxyamino-2-aminotoluene + NAD+ + H2O; 4-amino-2,6-dinitrotoluene + NADH + H+ -> 2-hydroxyamino-4-aminotoluene + NAD+ + H2O; no activity with 2,4-diamino-6-nitrotoluene and 2,6-diamino-4-nitrotoluene
Cofactors: NfsB is capable of utilizing bothNADH and NADPH as cofactor; NADH; NADPH
KM: Michaelis-Menten steady-state kinetics of recombinant His6-tagged wild-type and mutant enzymes; 0.0023 mM for 2,4,6-trinitrotoluene (pH 7.0, 37°C, recombinant His6-tagged mutant N71S, with NADH); 0.0057 mM for 2,4,6-trinitrotoluene (pH 7.0, 37°C, recombinant His6-tagged mutant F124W, with NADH); 0.0072 mM for 2,4,6-trinitrotoluene (pH 7.0, 37°C, recombinant His6-tagged mutant F123A/F124W, with NADH); 0.0091 mM for 2,4,6-trinitrotoluene (pH 7.0, 37°C, recombinant His6-tagged mutant F123A, with NADH); 0.0174 mM for 2,4,6-trinitrotoluene (pH 7.0, 37°C, recombinant His6-tagged wild-type enzyme, with NADH); 0.0398 mM for 2-amino-4,6-dinitrotoluene (pH 7.0, 37°C, recombinant His6-tagged mutant N71S, with NADH); 0.0534 mM for 2,4,6-trinitrotoluene (pH 7.0, 37°C, recombinant His6-tagged mutant T41L, with NADH); 0.0881 mM for 2-amino-4,6-dinitrotoluene (pH 7.0, 37°C, recombinant His6-tagged mutant F123A, with NADH); 0.0928 mM for 2,4,6-trinitrotoluene (pH 7.0, 37°C, recombinant His6-tagged mutant F124N, with NADH); 0.0996 mM for 2-amino-4,6-dinitrotoluene (pH 7.0, 37°C, recombinant His6-tagged mutant F123A/F124W, with NADH); 0.0997 mM for 2,4,6-trinitrotoluene (pH 7.0, 37°C, recombinant His6-tagged mutant F124A, with NADH); 0.163 mM for 2-amino-4,6-dinitrotoluene (pH 7.0, 37°C, recombinant His6-tagged mutant F124W, with NADH); 0.172 mM for 4-amino-2,6-dinitrotoluene (pH 7.0, 37°C, recombinant His6-tagged mutant N71S, with NADH); 0.265 mM for 4-amino-2,6-dinitrotoluene (pH 7.0, 37°C, recombinant His6-tagged mutant F123A/F124W, with NADH); 0.306 mM for 4-amino-2,6-dinitrotoluene (pH 7.0, 37°C, recombinant His6-tagged mutant F124W, with NADH); 0.339 mM for 2-amino-4,6-dinitrotoluene (pH 7.0, 37°C, recombinant His6-tagged wild-type enzyme, with NADH); 0.38 mM for 4-amino-2,6-dinitrotoluene (pH 7.0, 37°C, recombinant His6-tagged mutant F123A, with NADH); 0.411 mM for 2-amino-4,6-dinitrotoluene (pH 7.0, 37°C, recombinant His6-tagged mutant T41L, with NADH); 0.518 mM for 4-amino-2,6-dinitrotoluene (pH 7.0, 37°C, recombinant His6-tagged wild-type enzyme, with NADH); 0.575 mM for 2-amino-4,6-dinitrotoluene (pH 7.0, 37°C, recombinant His6-tagged mutant F124N, with NADH); 0.732 mM for 4-amino-2,6-dinitrotoluene (pH 7.0, 37°C, recombinant His6-tagged mutant F124A, with NADH); 1.069 mM for 4-amino-2,6-dinitrotoluene (pH 7.0, 37°C, recombinant His6-tagged mutant F124N, with NADH); 1.168 mM for 4-amino-2,6-dinitrotoluene (pH 7.0, 37°C, recombinant His6-tagged mutant T41L, with NADH); 1.495 mM for 2-amino-4,6-dinitrotoluene (pH 7.0, 37°C, recombinant His6-tagged mutant F124A, with NADH)
kcat: 0.76 s-1 for 4-amino-2,6-dinitrotoluene (pH 7.0, 37°C, recombinant His6-tagged mutant N71S, with NADH); 1.03 s-1 for 2-amino-4,6-dinitrotoluene (pH 7.0, 37°C, recombinant His6-tagged mutant N71S, with NADH); 1.51 s-1 for 2,4,6-trinitrotoluene (pH 7.0, 37°C, recombinant His6-tagged mutant N71S, with NADH); 3.25 s-1 for 4-amino-2,6-dinitrotoluene (pH 7.0, 37°C, recombinant His6-tagged wild-type enzyme, with NADH); 4.74 s-1 for 4-amino-2,6-dinitrotoluene (pH 7.0, 37°C, recombinant His6-tagged mutant F124A, with NADH); 8.06 s-1 for 4-amino-2,6-dinitrotoluene (pH 7.0, 37°C, recombinant His6-tagged mutant F123A/F124W, with NADH); 9.28 s-1 for 2-amino-4,6-dinitrotoluene (pH 7.0, 37°C, recombinant His6-tagged mutant F124W, with NADH); 9.4 s-1 for 4-amino-2,6-dinitrotoluene (pH 7.0, 37°C, recombinant His6-tagged mutant F124W, with NADH); 11.29 s-1 for 4-amino-2,6-dinitrotoluene (pH 7.0, 37°C, recombinant His6-tagged mutant F124N, with NADH); 11.48 s-1 for 4-amino-2,6-dinitrotoluene (pH 7.0, 37°C, recombinant His6-tagged mutant F123A, with NADH); 14.01 s-1 for 4-amino-2,6-dinitrotoluene (pH 7.0, 37°C, recombinant His6-tagged mutant T41L, with NADH); 14.38 s-1 for 2,4,6-trinitrotoluene (pH 7.0, 37°C, recombinant His6-tagged mutant F124W, with NADH); 15.27 s-1 for 2-amino-4,6-dinitrotoluene (pH 7.0, 37°C, recombinant His6-tagged mutant F124N, with NADH); 15.31 s-1 for 2-amino-4,6-dinitrotoluene (pH 7.0, 37°C, recombinant His6-tagged wild-type enzyme, with NADH); 18.02 s-1 for 2-amino-4,6-dinitrotoluene (pH 7.0, 37°C, recombinant His6-tagged mutant F123A/F124W, with NADH); 18.2 s-1 for 2-amino-4,6-dinitrotoluene (pH 7.0, 37°C, recombinant His6-tagged mutant F123A, with NADH); 26.84 s-1 for 2-amino-4,6-dinitrotoluene (pH 7.0, 37°C, recombinant His6-tagged mutant T41L, with NADH); 26.9 s-1 for 2,4,6-trinitrotoluene (pH 7.0, 37°C, recombinant His6-tagged mutant F124N, with NADH); 37.65 s-1 for 2,4,6-trinitrotoluene (pH 7.0, 37°C, recombinant His6-tagged wild-type enzyme, with NADH); 38.88 s-1 for 2,4,6-trinitrotoluene (pH 7.0, 37°C, recombinant His6-tagged mutant F123A/F124W, with NADH); 46.67 s-1 for 2,4,6-trinitrotoluene (pH 7.0, 37°C, recombinant His6-tagged mutant F123A, with NADH); 54.52 s-1 for 2,4,6-trinitrotoluene (pH 7.0, 37°C, recombinant His6-tagged mutant F124A, with NADH); 62.87 s-1 for 2,4,6-trinitrotoluene (pH 7.0, 37°C, recombinant His6-tagged mutant T41L, with NADH); 69.26 s-1 for 2-amino-4,6-dinitrotoluene (pH 7.0, 37°C, recombinant His6-tagged mutant F124A, with NADH)
kcat/KM: 4 mM-1 s-1 for 4-amino-2,6-dinitrotoluene (pH 7.0, 37°C, recombinant His6-tagged mutant N71S, with NADH); 6 mM-1 s-1 for 4-amino-2,6-dinitrotoluene (pH 7.0, 37°C, recombinant His6-tagged mutant F124A, with NADH); 6 mM-1 s-1 for 4-amino-2,6-dinitrotoluene (pH 7.0, 37°C, recombinant His6-tagged wild-type enzyme, with NADH); 11 mM-1 s-1 for 4-amino-2,6-dinitrotoluene (pH 7.0, 37°C, recombinant His6-tagged mutant F124N, with NADH); 12 mM-1 s-1 for 4-amino-2,6-dinitrotoluene (pH 7.0, 37°C, recombinant His6-tagged mutant T41L, with NADH); 26 mM-1 s-1 for 2-amino-4,6-dinitrotoluene (pH 7.0, 37°C, recombinant His6-tagged mutant N71S, with NADH); 27 mM-1 s-1 for 2-amino-4,6-dinitrotoluene (pH 7.0, 37°C, recombinant His6-tagged mutant F124N, with NADH); 30 mM-1 s-1 for 4-amino-2,6-dinitrotoluene (pH 7.0, 37°C, recombinant His6-tagged mutant F123A, with NADH); 31 mM-1 s-1 for 4-amino-2,6-dinitrotoluene (pH 7.0, 37°C, recombinant His6-tagged mutant F123A/F124W, with NADH); 31 mM-1 s-1 for 4-amino-2,6-dinitrotoluene (pH 7.0, 37°C, recombinant His6-tagged mutant F124W, with NADH); 45 mM-1 s-1 for 2-amino-4,6-dinitrotoluene (pH 7.0, 37°C, recombinant His6-tagged wild-type enzyme, with NADH); 46 mM-1 s-1 for 2-amino-4,6-dinitrotoluene (pH 7.0, 37°C, recombinant His6-tagged mutant F124A, with NADH); 57 mM-1 s-1 for 2-amino-4,6-dinitrotoluene (pH 7.0, 37°C, recombinant His6-tagged mutant F124W, with NADH); 65 mM-1 s-1 for 2-amino-4,6-dinitrotoluene (pH 7.0, 37°C, recombinant His6-tagged mutant T41L, with NADH); 181 mM-1 s-1 for 2-amino-4,6-dinitrotoluene (pH 7.0, 37°C, recombinant His6-tagged mutant F123A/F124W, with NADH); 206 mM-1 s-1 for 2-amino-4,6-dinitrotoluene (pH 7.0, 37°C, recombinant His6-tagged mutant F123A, with NADH); 290 mM-1 s-1 for 2,4,6-trinitrotoluene (pH 7.0, 37°C, recombinant His6-tagged mutant F124N, with NADH); 547 mM-1 s-1 for 2,4,6-trinitrotoluene (pH 7.0, 37°C, recombinant His6-tagged mutant F124A, with NADH); 653 mM-1 s-1 for 2,4,6-trinitrotoluene (pH 7.0, 37°C, recombinant His6-tagged mutant N71S, with NADH); 1177 mM-1 s-1 for 2,4,6-trinitrotoluene (pH 7.0, 37°C, recombinant His6-tagged mutant T41L, with NADH); 2170 mM-1 s-1 for 2,4,6-trinitrotoluene (pH 7.0, 37°C, recombinant His6-tagged wild-type enzyme, with NADH); 2526 mM-1 s-1 for 2,4,6-trinitrotoluene (pH 7.0, 37°C, recombinant His6-tagged mutant F124W, with NADH); 5111 mM-1 s-1 for 2,4,6-trinitrotoluene (pH 7.0, 37°C, recombinant His6-tagged mutant F123A, with NADH); 5389 mM-1 s-1 for 2,4,6-trinitrotoluene (pH 7.0, 37°C, recombinant His6-tagged mutant F123A/F124W, with NADH)
Function: evolution (nitroreductases are a family of flavoproteins that catalyze the NAD(P)H-dependent reduction of nitro groups to hydroxyamino and/or amino groups on vari-ous nitro-substituted compounds); the enzyme crystal structure of NfsB, PDB ID 1DS7, is used for molecular ligand docking studies
Variants: F123A (site-directed mutagenesis, residue F123 is located in helix alpha6 constituting the substrate entry site, the mutant enzyme kinetics are altered compared to the wild-type enzyme); F124A (site-directed mutagenesis, residue F124 is located in helix alpha6 constituting the substrate entry site, the mutant enzyme kinetics are altered compared to the wild-type enzyme); F124N (site-directed mutagenesis, residue F124 is located in helix alpha6 constituting the substrate entry site, the mutant enzyme kinetics are altered compared to the wild-type enzyme); F124W (site-directed mutagenesis, residue F124 is located in helix alpha6 constituting the substrate entry site, the mutant enzyme kinetics are altered compared to the wild-type enzyme); N71S (site-directed mutagenesis, active site residue mutation, the mutant shows increased activity with prodrug 5-[aziridin-1-yl]-2,4-dinitrobenzamide (CB1954) and nitrofurazone compared to the wild-type enzyme); T41L (site-directed mutagenesis, active site residue mutation, the mutant shows increased activity with prodrug 5-[aziridin-1-yl]-2,4-dinitrobenzamide (CB1954) and nitrofurazone compared to the wild-type enzyme)
pH optimum: 7 (assay at)
Temperature optimum: 37 °C (assay at)
Cloning: gene nfsB, recombinant expression of wild-type and mutant N-terminally His6-tagged enzymes in Escherichia coli strain BL21(DE3)
Purification: recombinant wild-type and mutant N-terminally His6-tagged enzymes from Escherichia coli strain BL21(DE3) by nickel affinity chromatography to over 95% purity
Names used: NfsB

Van Hung Le, V.; Davies, I.; Moon, C.; Wheeler, D.; Biggs, P.; Rakonjac, J. Novel 5-nitrofuran-activating reductase in Escherichia coli (2019), Antimicrob. Agents Chemother., 63, e00868-19 .
Organisms: Escherichia coli
Substrates and products: 5-nitrofuran + NADH + H+ -> ?
Purification: Ni-NTA column chromatography
Names used: NfsB

Toogood, H.; Scrutton, N. Flavin oxidation state impacts on nitrofuran antibiotic binding orientation in nitroreductases (2021), Biochem. J., 478, 3423-3428 .
Organisms: Escherichia coli
Cofactors: FMN; NADH (the enzyme can use either NADH or NADPH with similar affinities); NADPH (the enzyme can use either NADH or NADPH with similar affinities)
Inhibitors (-): nitrofurazone
Names used: NfsB

Williams, E.M.; Rich, M.H.; Mowday, A.M.; Ashoorzadeh, A.; Copp, J.N.; Guise, C.P.; Anderson, R.F.; Flanagan, J.U.; Smaill, J.B.; Patterson, A.V.; Ackerley, D.F. Engineering Escherichia coli NfsB To activate a hypoxia-resistant analogue of the PET probe EF5 to enable non-invasive imaging during enzyme prodrug therapy (2019), Biochemistry, 58, 3700-3710 .
Organisms: Escherichia coli
Protein: nfsB (P38489)
Natural substrates and products: 2,4,6-trinitrotoluene + NADPH + H+ -> 4-hydroxyamino-2,6-dinitrotoluene + NADP+ + H2O
Substrates and products: 2-(2-methyl-5-nitro-1H-imidazol-1-yl)-N-(2,2,3,3,3-pentafluoropropyl)acetamide + NADPH + H+ -> ? (the wild type enzyme is largely inactive with 2-(2-methyl-5-nitro-1H-imidazol-1-yl)-N-(2,2,3,3,3-pentafluoropropyl)acetamide (SN33623) as a substrate); 2-(2-nitro-1H-imidazol-1-yl)-N-(2,2,3,3,3-pentafluoropropyl)-acetamide + NADPH + H+ -> ?; 2-[(2-bromoethyl)(2-[(2-hydroxyethyl)carbamoyl]-4,6-dinitrophenyl)amino]ethyl methanesulfonate + NADPH + H+ -> ?; 5-(aziridin-1-yl)-2,4-dinitrobenzamide + NADPH + H+ -> ?; methyl (6-nitro-4-oxoquinolin-1(4H)-yl)acetate + NADPH + H+ -> ?; metronidazole + NADPH + H+ -> ?; nitrofurazone + NADPH + H+ -> ?; pimonidazole + NADPH + H+ -> ?; tinidazole + NADPH + H+ -> ?
Inhibitors (-): 2-(2-methyl-5-nitro-1H-imidazol-1-yl)-N-(2,2,3,3,3-pentafluoropropyl)acetamide; 5-(aziridin-1-yl)-2,4-dinitrobenzamide; CB1954
IC50: 0.038 mM for 2-(2-methyl-5-nitro-1H-imidazol-1-yl)-N-(2,2,3,3,3-pentafluoropropyl)acetamide (mutant enzyme F70A/E72Q/F108Y, at pH 7.0 and 23°C); 0.041 mM for 2-(2-methyl-5-nitro-1H-imidazol-1-yl)-N-(2,2,3,3,3-pentafluoropropyl)acetamide (mutant enzyme F70A/F108Y, at pH 7.0 and 23°C); 0.045 mM for 2-(2-methyl-5-nitro-1H-imidazol-1-yl)-N-(2,2,3,3,3-pentafluoropropyl)acetamide (mutant enzyme F70A/F108Y, at pH 7.0 and 23°C); 0.07 mM for 2-(2-methyl-5-nitro-1H-imidazol-1-yl)-N-(2,2,3,3,3-pentafluoropropyl)acetamide (mutant enzyme T41L/F70A/F108Y, at pH 7.0 and 23°C); 0.11 mM for 5-(aziridin-1-yl)-2,4-dinitrobenzamide (mutant enzyme F70A/F108Y, at pH 7.0 and 23°C); 0.15 mM for 2-(2-methyl-5-nitro-1H-imidazol-1-yl)-N-(2,2,3,3,3-pentafluoropropyl)acetamide (mutant enzyme F70A/E72Q, at pH 7.0 and 23°C); 0.17 mM for 2-(2-methyl-5-nitro-1H-imidazol-1-yl)-N-(2,2,3,3,3-pentafluoropropyl)acetamide (mutant enzyme T41L/F70A/N71S/F108Y, at pH 7.0 and 23°C); 0.19 mM for 2-(2-methyl-5-nitro-1H-imidazol-1-yl)-N-(2,2,3,3,3-pentafluoropropyl)acetamide (mutant enzyme F70A, at pH 7.0 and 23°C); 0.19 mM for 5-(aziridin-1-yl)-2,4-dinitrobenzamide (mutant enzyme T41L/N71S, at pH 7.0 and 23°C); 0.2 mM for 2-(2-methyl-5-nitro-1H-imidazol-1-yl)-N-(2,2,3,3,3-pentafluoropropyl)acetamide (mutant enzyme T41L/F70A, at pH 7.0 and 23°C); 0.2 mM for 5-(aziridin-1-yl)-2,4-dinitrobenzamide (mutant enzyme T41L/F70A/F108Y, at pH 7.0 and 23°C); 0.23 mM for 2-(2-methyl-5-nitro-1H-imidazol-1-yl)-N-(2,2,3,3,3-pentafluoropropyl)acetamide (mutant enzyme E72Q/F108Y, at pH 7.0 and 23°C); 0.23 mM for 5-(aziridin-1-yl)-2,4-dinitrobenzamide (mutant enzyme T41L/F70A, at pH 7.0 and 23°C); 0.25 mM for 5-(aziridin-1-yl)-2,4-dinitrobenzamide (mutant enzyme T41L/F70A/N71S, at pH 7.0 and 23°C); 0.26 mM for 2-(2-methyl-5-nitro-1H-imidazol-1-yl)-N-(2,2,3,3,3-pentafluoropropyl)acetamide (mutant enzyme F108Y, at pH 7.0 and 23°C); 0.29 mM for 5-(aziridin-1-yl)-2,4-dinitrobenzamide (mutant enzyme T41L, at pH 7.0 and 23°C); 0.31 mM for 2-(2-methyl-5-nitro-1H-imidazol-1-yl)-N-(2,2,3,3,3-pentafluoropropyl)acetamide (mutant enzyme T41L/F70A/N71S, at pH 7.0 and 23°C); 0.32 mM for 5-(aziridin-1-yl)-2,4-dinitrobenzamide (mutant enzyme T41L/F70A/N71S/F108Y, at pH 7.0 and 23°C); 0.38 mM for 5-(aziridin-1-yl)-2,4-dinitrobenzamide (wild type enzyme, at pH 7.0 and 23°C); 0.4 mM for 2-(2-methyl-5-nitro-1H-imidazol-1-yl)-N-(2,2,3,3,3-pentafluoropropyl)acetamide (mutant enzyme E72Q, IC50 above 0.4 mM, at pH 7.0 and 23°C); 0.4 mM for 2-(2-methyl-5-nitro-1H-imidazol-1-yl)-N-(2,2,3,3,3-pentafluoropropyl)acetamide (mutant enzyme T41L, IC50 above 0.4 mM, at pH 7.0 and 23°C); 0.4 mM for 2-(2-methyl-5-nitro-1H-imidazol-1-yl)-N-(2,2,3,3,3-pentafluoropropyl)acetamide (mutant enzyme T41L/N71S, IC50 above 0.4 mM, at pH 7.0 and 23°C); 0.4 mM for 2-(2-methyl-5-nitro-1H-imidazol-1-yl)-N-(2,2,3,3,3-pentafluoropropyl)acetamide (wild type enzyme, IC50 above 0.4 mM, at pH 7.0 and 23°C)
KM: 1.5 mM for 2-(2-methyl-5-nitro-1H-imidazol-1-yl)-N-(2,2,3,3,3-pentafluoropropyl)acetamide (mutant enzyme F70A/F108Y, at pH 7.0 and 23°C); 3.3 mM for 2-(2-methyl-5-nitro-1H-imidazol-1-yl)-N-(2,2,3,3,3-pentafluoropropyl)acetamide (mutant enzyme F70A, at pH 7.0 and 23°C); 3.7 mM for 2-(2-methyl-5-nitro-1H-imidazol-1-yl)-N-(2,2,3,3,3-pentafluoropropyl)acetamide (mutant enzyme F108Y, at pH 7.0 and 23°C)
kcat: 0.19 s-1 for 2-(2-methyl-5-nitro-1H-imidazol-1-yl)-N-(2,2,3,3,3-pentafluoropropyl)acetamide (mutant enzyme F70A, at pH 7.0 and 23°C); 0.2 s-1 for 2-(2-methyl-5-nitro-1H-imidazol-1-yl)-N-(2,2,3,3,3-pentafluoropropyl)acetamide (mutant enzyme F108Y, at pH 7.0 and 23°C); 0.27 s-1 for 2-(2-methyl-5-nitro-1H-imidazol-1-yl)-N-(2,2,3,3,3-pentafluoropropyl)acetamide (mutant enzyme F70A/F108Y, at pH 7.0 and 23°C)
kcat/KM: 0.055 mM-1 s-1 for 2-(2-methyl-5-nitro-1H-imidazol-1-yl)-N-(2,2,3,3,3-pentafluoropropyl)acetamide (mutant enzyme F108Y, at pH 7.0 and 23°C); 0.058 mM-1 s-1 for 2-(2-methyl-5-nitro-1H-imidazol-1-yl)-N-(2,2,3,3,3-pentafluoropropyl)acetamide (mutant enzyme F70A, at pH 7.0 and 23°C); 0.31 mM-1 s-1 for 2-(2-methyl-5-nitro-1H-imidazol-1-yl)-N-(2,2,3,3,3-pentafluoropropyl)acetamide (mutant enzyme F70A/F108Y, at pH 7.0 and 23°C)
Variants: E72Q (the mutation does not increase the sensitivity of the Escherichia coli host cell to 2-(2-methyl-5-nitro-1H-imidazol-1-yl)-N-(2,2,3,3,3-pentafluoropropyl)acetamide); E72Q/F108Y (the mutations substantially increase the sensitivity of the Escherichia coli host cell to 2-(2-methyl-5-nitro-1H-imidazol-1-yl)-N-(2,2,3,3,3-pentafluoropropyl)acetamide); F108Y (the mutation substantially increases the sensitivity of the Escherichia coli host cell to 2-(2-methyl-5-nitro-1H-imidazol-1-yl)-N-(2,2,3,3,3-pentafluoropropyl)acetamide); F70A (the mutation substantially increases the sensitivity of the Escherichia coli host cell to 2-(2-methyl-5-nitro-1H-imidazol-1-yl)-N-(2,2,3,3,3-pentafluoropropyl)acetamide); F70A/E72Q (the mutations substantially increase the sensitivity of the Escherichia coli host cell to 2-(2-methyl-5-nitro-1H-imidazol-1-yl)-N-(2,2,3,3,3-pentafluoropropyl)acetamide); F70A/E72Q/F108Y (the mutations substantially increase the sensitivity of the Escherichia coli host cell to 2-(2-methyl-5-nitro-1H-imidazol-1-yl)-N-(2,2,3,3,3-pentafluoropropyl)acetamide); F70A/F108Y (the mutations confer high levels of 2-(2-methyl-5-nitro-1H-imidazol-1-yl)-N-(2,2,3,3,3-pentafluoropropyl)acetamide activity and also substantially improve activity with 5-(aziridin-1-yl)-2,4-dinitrobenzamide and metronidazole. The mutations substantially increase the sensitivity of the Escherichia coli host cell to 2-(2-methyl-5-nitro-1H-imidazol-1-yl)-N-(2,2,3,3,3-pentafluoropropyl)acetamide); F70A/F108Y (the mutations substantially increase the sensitivity of the Escherichia coli host cell to 2-(2-methyl-5-nitro-1H-imidazol-1-yl)-N-(2,2,3,3,3-pentafluoropropyl)acetamide); T41L (the mutation does not increase the sensitivity of the Escherichia coli host cell to 2-(2-methyl-5-nitro-1H-imidazol-1-yl)-N-(2,2,3,3,3-pentafluoropropyl)acetamide); T41L/F70A (the mutations substantially increase the sensitivity of the Escherichia coli host cell to 2-(2-methyl-5-nitro-1H-imidazol-1-yl)-N-(2,2,3,3,3-pentafluoropropyl)acetamide); T41L/F70A/F108Y (the mutations substantially increase the sensitivity of the Escherichia coli host cell to 2-(2-methyl-5-nitro-1H-imidazol-1-yl)-N-(2,2,3,3,3-pentafluoropropyl)acetamide); T41L/F70A/N71S (the mutations substantially increase the sensitivity of the Escherichia coli host cell to 2-(2-methyl-5-nitro-1H-imidazol-1-yl)-N-(2,2,3,3,3-pentafluoropropyl)acetamide); T41L/F70A/N71S/F108Y (the mutations substantially increase the sensitivity of the Escherichia coli host cell to 2-(2-methyl-5-nitro-1H-imidazol-1-yl)-N-(2,2,3,3,3-pentafluoropropyl)acetamide); T41L/N71S (the mutations do not increase the sensitivity of the Escherichia coli host cell to 2-(2-methyl-5-nitro-1H-imidazol-1-yl)-N-(2,2,3,3,3-pentafluoropropyl)acetamide)
Cloning: expressed in Escherichia coli BL21(DE3) cells
Purification: His-bind Ni-NTA column chromatography
Names used: NfsB

Hyde, E.; Chau, A.; Smith, L. Backbone assignment of E. coli NfsB and the effects of addition of the cofactor analogue nicotinic acid (2021), Biomol. NMR Assign., 15, 143-151 .
Organisms: Escherichia coli
Cofactors: FMN; NADH; NADPH
Subunits: homodimer
Molecular weight: 48000 Da (gel filtration)
Cloning: expressed in Escherichia coli BL21 cells
Names used: NfnB; NfsB

Williams, E.; Sharrock, A.; Rylott, E.; Bruce, N.; MacKichan, J.; Ackerley, D. A cofactor consumption screen identifies promising NfsB family nitroreductases for dinitrotoluene remediation (2019), Biotechnol. Lett., 41, 1155-1162 .
Organisms: Bacillus subtilis, Bacillus subtilis 168, Vibrio vulnificus, Vibrio vulnificus ATCC 27562
Protein: yfkO (O34475) [Bacillus subtilis, Bacillus subtilis 168]; VVA1455 (Q7MCD2) [Vibrio vulnificus, Vibrio vulnificus ATCC 27562]
Natural substrates and products: 2,4-dinitrotoluene + NADPH + H+ -> ? [Vibrio vulnificus, Vibrio vulnificus ATCC 27562]; 2,4-dinitrotoluene + NADPH + H+ -> ? (highest activity) [Bacillus subtilis, Bacillus subtilis 168]; 2,6-dinitrotoluene + NADPH + H+ -> ? [Bacillus subtilis, Bacillus subtilis 168]; 2,6-dinitrotoluene + NADPH + H+ -> ? (highest activity) [Vibrio vulnificus, Vibrio vulnificus ATCC 27562]
Inhibitors (-): 2,4-dinitrotoluene [Bacillus subtilis, Vibrio vulnificus]; 2,6-dinitrotoluene [Bacillus subtilis, Vibrio vulnificus]
IC50: 0.33 mM for 2,4-dinitrotoluene (at pH 8.0 and 30°C) [Bacillus subtilis]; 0.51 mM for 2,4-dinitrotoluene (at pH 8.0 and 30°C) [Vibrio vulnificus]; 0.67 mM for 2,6-dinitrotoluene (at pH 8.0 and 30°C) [Bacillus subtilis]; 0.8 mM for 2,6-dinitrotoluene (at pH 8.0 and 30°C) [Vibrio vulnificus]
KM: 0.062 mM for 2,4-dinitrotoluene (at pH 8.0 and 30°C) [Bacillus subtilis]; 0.32 mM for 2,4-dinitrotoluene (at pH 8.0 and 30°C) [Vibrio vulnificus]; 0.51 mM for 2,6-dinitrotoluene (at pH 8.0 and 30°C) [Bacillus subtilis]; 1.6 mM for 2,6-dinitrotoluene (at pH 8.0 and 30°C) [Vibrio vulnificus]
kcat: 22 s-1 for 2,6-dinitrotoluene (at pH 8.0 and 30°C) [Bacillus subtilis]; 90 s-1 for 2,6-dinitrotoluene (at pH 8.0 and 30°C) [Vibrio vulnificus]; 140 s-1 for 2,4-dinitrotoluene (at pH 8.0 and 30°C) [Bacillus subtilis]; 200 s-1 for 2,4-dinitrotoluene (at pH 8.0 and 30°C) [Vibrio vulnificus]
kcat/KM: 43 mM-1 s-1 for 2,6-dinitrotoluene (at pH 8.0 and 30°C) [Bacillus subtilis]; 57 mM-1 s-1 for 2,6-dinitrotoluene (at pH 8.0 and 30°C) [Vibrio vulnificus]; 640 mM-1 s-1 for 2,4-dinitrotoluene (at pH 8.0 and 30°C) [Vibrio vulnificus]
Cloning: expressed in Escherichia coli BL21(DE3) cells [Vibrio vulnificus, Bacillus subtilis]
Purification: Ni-NTA resin column chromatography [Vibrio vulnificus, Bacillus subtilis]
Names used: NfsB [Vibrio vulnificus]; YfkO [Bacillus subtilis]